TGL5 (SGD:S000005607)
GO-CAM causal activity model. Organism: Saccharomyces cerevisiae S288C.

Annotated activities:
- TGL5 has lysophosphatidic acid acyltransferase activity [direct assay: PMID 20016004]
- TGL5 acts in triglyceride mobilization [direct assay: PMID 16135509]
- TGL5 has triacylglycerol lipase activity [mutant phenotype: PMID 16135509]
Other statements:
- TGL5 (located in lipid droplet) [high throughput direct assay: PMID 14562095]